Reaction: an organophosphonate [side 1] + H(+) [side 1] + ADP [side 1] + phosphate [side 1] = an organophosphonate [side 2] + ATP [side 1] + H2O [side 1]
Mass and charge balanced. Transport between compartments.
Compounds:
- an organophosphonate (MNXM1136548; metacycM:Organophosphonates)
- H(+) (MNXM1; mnx:PROTON), H, charge 1, SMILES [H+]
- ADP (MNXM40333; chebi:456216), C10H12N5O10P2, charge -3, SMILES NC1=NC=NC2=C1N=CN2[C@@H]1O[C@H](COP(=O)([O-])OP(=O)([O-])[O-])[C@@H](O)[C@H]1O
- phosphate (MNXM9; chebi:43474), HO4P, charge -2, SMILES [H]OP(=O)([O-])[O-]
- ATP (MNXM3; chebi:30616), C10H12N5O13P3, charge -4, SMILES NC1=NC=NC2=C1N=CN2[C@@H]1O[C@H](COP(=O)([O-])OP(=O)([O-])OP(=O)([O-])[O-])[C@@H](O)[C@H]1O
- H2O (WATER; mnx:WATER), H2O, charge 0, SMILES [H]O[H]

The same reaction in each source database:
- MetaCyc: ATP [inside] + an organophosphonate [outside] + H2O [inside] => ADP [inside] + an organophosphonate [inside] + phosphate [inside] + H+ [inside]

Names: ABC-type phosphonate transporter
EC numbers: 7.3.2.2 (ABC-type phosphonate transporter)
Source identifiers: MetaCyc 3.6.3.28-RXN
MetaNetX MNXR196487
